Organism: Arabidopsis thaliana (Mouse-ear cress)

Member: Guanylyl cyclase 1, gene GC1 (At5g05930), UniProt Q8L870, EC 4.6.1.2
  GTP = 3',5'-cyclic GMP + diphosphate [RHEA:13665] PMID:12482758
  Cofactors: Mg(2+)
  Function: Magnesium-dependent guanylyl cyclase that catalyzes the formation of guanosine 3',5'-cyclic monophosphate (cGMP) from guanosine 5'-triphosphate (GTP) (PubMed:12482758). Can also use ATP as substrate with a low activity (PubMed:12482758).
  Evidence for the pathway: experimental (PMID:12482758)

Pathway: Nucleotide metabolism in Arabidopsis thaliana (Mouse-ear cress).
